Gluconeogenesis in Staphylococcus epidermidis (strain ATCC 12228 / FDA PCI 1200)

Class: Carbohydrate biosynthesis

Member: Fructose-1,6-bisphosphatase class 3, gene fbp (SE_2063), UniProt Q8CN27, EC 3.1.3.11
  beta-D-fructose 1,6-bisphosphate + H2O = beta-D-fructose 6-phosphate + phosphate [RHEA:11064]
  Cofactors: Mn(2+)
  Evidence for the pathway: by sequence model
Member: Phosphoenolpyruvate carboxykinase (ATP), gene pckA (SE_1459), UniProt Q8CS25, EC 4.1.1.49
  oxaloacetate + ATP = phosphoenolpyruvate + ADP + CO2 [RHEA:18617]
  Cofactors: Mn(2+)
  Location: Cytoplasm
  Function: Involved in the gluconeogenesis. Catalyzes the conversion of oxaloacetate (OAA) to phosphoenolpyruvate (PEP) through direct phosphoryl transfer between the nucleoside triphosphate and OAA.
  Evidence for the pathway: by sequence model
Member: Glucose-6-phosphate isomerase, gene pgi (SE_0658), UniProt Q8CT80, EC 5.3.1.9
  alpha-D-glucose 6-phosphate = beta-D-fructose 6-phosphate [RHEA:11816]
  Location: Cytoplasm
  Evidence for the pathway: by sequence model
Member: Triosephosphate isomerase, gene tpiA (SE_0559), UniProt Q8CTD5, EC 5.3.1.1
  D-glyceraldehyde 3-phosphate = dihydroxyacetone phosphate [RHEA:18585]
  Location: Cytoplasm
  Function: Involved in the gluconeogenesis. Catalyzes stereospecifically the conversion of dihydroxyacetone phosphate (DHAP) to D-glyceraldehyde-3-phosphate (G3P).
  Evidence for the pathway: by sequence model
